# C1b-C1y:*-C8y:C5a+C7a-C5x+C7a; C8x-C8y:*-C1y:C8y+C8y-C8y+C8y
KEGG reaction class RC01492 (atom-type changes at the reaction centre, the different atoms and the matched atoms)

Substrate-product pairs
  13(1)-Oxo-magnesium-protoporphyrin IX 13-monomethyl ester / Divinylprotochlorophyllide

Reactions
  13(1)-Oxo-magnesium-protoporphyrin IX 13-monomethyl ester + NADPH + H+ + Oxygen <=> Divinylprotochlorophyllide + NADP+ + 2 H2O (R06267)
  13(1)-Oxo-magnesium-protoporphyrin IX 13-monomethyl ester + S-Adenosyl-L-methionine <=> Divinylprotochlorophyllide + 5'-Deoxyadenosine + L-Methionine (R06270)

Pathways
  Porphyrin metabolism (rn00860)
  Biosynthesis of secondary metabolites (rn01110)

Orthologs
  anaerobic magnesium-protoporphyrin IX monomethyl ester cyclase [EC:1.21.98.3] (K04034)
  magnesium-protoporphyrin IX monomethyl ester (oxidative) cyclase [EC:1.14.13.81] (K04035)
